Curated chemical-gene interactions, Comparative Toxicogenomics Database
Organism: Rattus norvegicus

The compound results in increased expression of protein:
- Cycs, Il15, Rela, Tgfb1, Tlr4 (PMID 33882723)
- Casp3, Il6, Tnf (PMID 30138604)
- Becn1, Tp53 (PMID 28842171)
- Bax (PMID 28465020)
- Map1lc3b (PMID 30273961)

The compound results in decreased expression of protein:
- Gsr, Nfe2l2, Ngf, Stat3 (PMID 33882723)
- Bcl2 (PMID 28465020)
- Cat (PMID 30138604)

The compound results in increased expression of mRNA:
- Becn1, Casp3, Map1lc3b (PMID 30318960)

The compound results in increased activity of protein:
- Casp3, Mapk8, Oga (PMID 33882723)

The compound results in decreased phosphorylation of protein:
- Akt1 (PMID 28465020)

The compound results in increased phosphorylation of protein:
- Bcl2 (PMID 28842171)

The compound results in decreased activity of protein:
- Cat (PMID 30273961)

The compound results in increased degradation of protein:
- Sqstm1 (PMID 28842171)

Interactions in context:
- 2-(4-morpholinyl)-8-phenyl-4H-1-benzopyran-4-one inhibits the reaction [rhodioloside inhibits the reaction [the compound results in decreased phosphorylation of AKT1 protein]] (PMID 28465020)
- rhodioloside inhibits the reaction [the compound results in decreased phosphorylation of AKT1 protein] (PMID 28465020)
- 2-(4-morpholinyl)-8-phenyl-4H-1-benzopyran-4-one inhibits the reaction [rhodioloside inhibits the reaction [the compound results in increased expression of BAX protein]] (PMID 28465020)
- rhodioloside inhibits the reaction [the compound results in increased expression of BAX protein] (PMID 28465020)
- 2-(4-morpholinyl)-8-phenyl-4H-1-benzopyran-4-one inhibits the reaction [rhodioloside inhibits the reaction [the compound results in decreased expression of BCL2 protein]] (PMID 28465020)
- [the compound co-treated with Anisomycin] results in increased phosphorylation of BCL2 protein (PMID 28842171)
- Curcumin inhibits the reaction [the compound results in decreased expression of BCL2 protein] (PMID 30138604)
- rhodioloside inhibits the reaction [the compound results in decreased expression of BCL2 protein] (PMID 28465020)
- Anisomycin promotes the reaction [the compound results in increased expression of BECN1 protein] (PMID 28842171)
- dapagliflozin inhibits the reaction [the compound results in increased expression of BECN1 protein] (PMID 33882723)
- NGF protein inhibits the reaction [the compound results in increased expression of BECN1 mRNA] (PMID 30318960)
- NGF protein inhibits the reaction [the compound results in increased expression of BECN1 protein] (PMID 30318960)
- pyrazolanthrone inhibits the reaction [the compound results in increased expression of BECN1 protein] (PMID 28842171)
- taxifolin inhibits the reaction [the compound results in increased expression of BECN1 protein] (PMID 33882723)
- taxifolin promotes the reaction [dapagliflozin inhibits the reaction [the compound results in increased expression of BECN1 protein]] (PMID 33882723)
- 2-(4-morpholinyl)-8-phenyl-4H-1-benzopyran-4-one inhibits the reaction [rhodioloside inhibits the reaction [the compound results in increased activity of and results in increased cleavage of CASP3 protein]] (PMID 28465020)
- chrysin inhibits the reaction [the compound results in increased expression of CASP3 protein] (PMID 30273961)
- [the compound co-treated with Anisomycin] results in increased cleavage of CASP3 protein (PMID 28842171)
- [colistinmethanesulfonic acid results in increased abundance of the compound] which results in increased expression of CASP3 protein (PMID 33111558)
- the compound results in increased activity of and results in increased cleavage of CASP3 protein (PMID 28465020)
- Curcumin inhibits the reaction [the compound results in increased expression of CASP3 protein] (PMID 30138604)
- dapagliflozin inhibits the reaction [the compound results in increased activity of CASP3 protein] (PMID 33882723)
- NGF protein inhibits the reaction [the compound results in increased expression of CASP3 mRNA] (PMID 30318960)
- NGF protein inhibits the reaction [the compound results in increased expression of CASP3 protein] (PMID 30318960)
- rhodioloside inhibits the reaction [the compound results in increased activity of and results in increased cleavage of CASP3 protein] (PMID 28465020)
- taxifolin inhibits the reaction [the compound results in increased activity of CASP3 protein] (PMID 33882723)
- taxifolin promotes the reaction [dapagliflozin inhibits the reaction [the compound results in increased activity of CASP3 protein]] (PMID 33882723)
- Thioctic Acid inhibits the reaction [[colistinmethanesulfonic acid results in increased abundance of the compound] which results in increased expression of CASP3 mRNA] (PMID 33111558)
- chrysin inhibits the reaction [the compound results in decreased activity of CAT protein] (PMID 30273961)
- Curcumin inhibits the reaction [the compound results in decreased expression of CAT protein] (PMID 30138604)
- [colistinmethanesulfonic acid results in increased abundance of the compound] which results in increased expression of CYBA mRNA (PMID 33111558)
- Thioctic Acid inhibits the reaction [[colistinmethanesulfonic acid results in increased abundance of the compound] which results in increased expression of CYBA mRNA] (PMID 33111558)
- dapagliflozin inhibits the reaction [the compound results in increased expression of CYCS protein] (PMID 33882723)
- [taxifolin co-treated with dapagliflozin] inhibits the reaction [the compound results in increased expression of CYCS protein] (PMID 33882723)
- taxifolin inhibits the reaction [the compound results in increased expression of CYCS protein] (PMID 33882723)
- dapagliflozin inhibits the reaction [the compound results in decreased expression of GSR protein] (PMID 33882723)
- taxifolin inhibits the reaction [the compound results in decreased expression of GSR protein] (PMID 33882723)
- taxifolin promotes the reaction [dapagliflozin inhibits the reaction [the compound results in decreased expression of GSR protein]] (PMID 33882723)
- [colistinmethanesulfonic acid results in increased abundance of the compound] which results in increased expression of HAVCR1 mRNA (PMID 33111558)
- [colistinmethanesulfonic acid results in increased abundance of the compound] which results in increased expression of HAVCR1 protein (PMID 33111558)
- Thioctic Acid inhibits the reaction [[colistinmethanesulfonic acid results in increased abundance of the compound] which results in increased expression of HAVCR1 mRNA] (PMID 33111558)
- Thioctic Acid inhibits the reaction [[colistinmethanesulfonic acid results in increased abundance of the compound] which results in increased expression of HAVCR1 protein] (PMID 33111558)
- dapagliflozin inhibits the reaction [the compound results in increased expression of IL15 protein] (PMID 33882723)
- taxifolin inhibits the reaction [the compound results in increased expression of IL15 protein] (PMID 33882723)
- taxifolin promotes the reaction [dapagliflozin inhibits the reaction [the compound results in increased expression of IL15 protein]] (PMID 33882723)
- Curcumin inhibits the reaction [the compound results in increased expression of IL6 protein] (PMID 30138604)
- chrysin inhibits the reaction [the compound results in increased expression of MAP1LC3B protein] (PMID 30273961)
- NGF protein inhibits the reaction [the compound results in increased expression of MAP1LC3B mRNA] (PMID 30318960)
- NGF protein inhibits the reaction [the compound results in increased expression of MAP1LC3B protein] (PMID 30318960)
- dapagliflozin inhibits the reaction [the compound results in increased activity of MAPK8 protein] (PMID 33882723)
- taxifolin inhibits the reaction [the compound results in increased activity of MAPK8 protein] (PMID 33882723)
- dapagliflozin inhibits the reaction [the compound results in decreased expression of NFE2L2 protein] (PMID 33882723)
- taxifolin inhibits the reaction [the compound results in decreased expression of NFE2L2 protein] (PMID 33882723)
- taxifolin promotes the reaction [dapagliflozin inhibits the reaction [the compound results in decreased expression of NFE2L2 protein]] (PMID 33882723)
- dapagliflozin inhibits the reaction [the compound results in decreased expression of NGF protein] (PMID 33882723)
- taxifolin inhibits the reaction [the compound results in decreased expression of NGF protein] (PMID 33882723)
- taxifolin promotes the reaction [dapagliflozin inhibits the reaction [the compound results in decreased expression of NGF protein]] (PMID 33882723)
- [colistinmethanesulfonic acid results in increased abundance of the compound] which results in increased expression of NOX4 mRNA (PMID 33111558)
- Thioctic Acid inhibits the reaction [[colistinmethanesulfonic acid results in increased abundance of the compound] which results in increased expression of NOX4 mRNA] (PMID 33111558)
- dapagliflozin inhibits the reaction [the compound results in increased activity of OGA protein] (PMID 33882723)
- [taxifolin co-treated with dapagliflozin] inhibits the reaction [the compound results in increased activity of OGA protein] (PMID 33882723)
- taxifolin inhibits the reaction [the compound results in increased activity of OGA protein] (PMID 33882723)
- [the compound co-treated with Anisomycin] results in increased cleavage of PARP1 protein (PMID 28842171)
- dapagliflozin inhibits the reaction [the compound results in increased expression of RELA protein] (PMID 33882723)
- taxifolin inhibits the reaction [the compound results in increased expression of RELA protein] (PMID 33882723)
- taxifolin promotes the reaction [dapagliflozin inhibits the reaction [the compound results in increased expression of RELA protein]] (PMID 33882723)
- Anisomycin promotes the reaction [the compound results in increased degradation of SQSTM1 protein] (PMID 28842171)
- pyrazolanthrone inhibits the reaction [the compound results in increased degradation of SQSTM1 protein] (PMID 28842171)
- dapagliflozin inhibits the reaction [the compound results in decreased expression of STAT3 protein] (PMID 33882723)
- taxifolin inhibits the reaction [the compound results in decreased expression of STAT3 protein] (PMID 33882723)
- taxifolin promotes the reaction [dapagliflozin inhibits the reaction [the compound results in decreased expression of STAT3 protein]] (PMID 33882723)
- dapagliflozin inhibits the reaction [the compound results in increased expression of TGFB1 protein] (PMID 33882723)
- taxifolin inhibits the reaction [the compound results in increased expression of TGFB1 protein] (PMID 33882723)
- taxifolin promotes the reaction [dapagliflozin inhibits the reaction [the compound results in increased expression of TGFB1 protein]] (PMID 33882723)
- dapagliflozin inhibits the reaction [the compound results in increased expression of TLR4 protein] (PMID 33882723)
- taxifolin inhibits the reaction [the compound results in increased expression of TLR4 protein] (PMID 33882723)
- taxifolin promotes the reaction [dapagliflozin inhibits the reaction [the compound results in increased expression of TLR4 protein]] (PMID 33882723)
- [colistinmethanesulfonic acid results in increased abundance of the compound] which results in increased expression of TNF protein (PMID 33111558)
- Curcumin inhibits the reaction [the compound results in increased expression of TNF protein] (PMID 30138604)
- dapagliflozin inhibits the reaction [the compound results in increased expression of TNF protein] (PMID 33882723)
- taxifolin inhibits the reaction [the compound results in increased expression of TNF protein] (PMID 33882723)
- taxifolin promotes the reaction [dapagliflozin inhibits the reaction [the compound results in increased expression of TNF protein]] (PMID 33882723)
- Anisomycin promotes the reaction [the compound results in increased expression of TP53 protein] (PMID 28842171)
- pyrazolanthrone inhibits the reaction [the compound results in increased expression of TP53 protein] (PMID 28842171)

Effects on cell and tissue processes:
- [the compound co-treated with Anisomycin] results in increased apoptotic chromosome condensation, in PC12 Cells (PMID 28842171)
- 2-(4-morpholinyl)-8-phenyl-4H-1-benzopyran-4-one inhibits the reaction [rhodioloside inhibits the reaction [the compound results in increased apoptotic process]], in Schwann Cells, Cell Line, Transformed (PMID 28465020)
- the compound results in increased apoptotic process, in Schwann Cells, Cell Line, Transformed (PMID 28465020)
- the compound results in increased apoptotic process, in Adrenal Medulla, Cell Line, Tumor (PMID 30318960)
- NGF protein inhibits the reaction [the compound results in increased apoptotic process], in Adrenal Medulla, Cell Line, Tumor (PMID 30318960)
- rhodioloside inhibits the reaction [the compound results in increased apoptotic process], in Schwann Cells, Cell Line, Transformed (PMID 28465020)
- Anisomycin promotes the reaction [the compound results in increased autophagosome assembly], in PC12 Cells (PMID 28842171)
- the compound results in increased autophagosome assembly, in PC12 Cells (PMID 28842171)
- pyrazolanthrone inhibits the reaction [the compound results in increased autophagosome assembly], in PC12 Cells (PMID 28842171)
- the compound results in increased autophagy, in PC12 Cells (PMID 28842171)
- the compound results in increased autophagy, in Adrenal Medulla, Cell Line, Tumor (PMID 30318960)
- NGF protein inhibits the reaction [the compound results in increased autophagy], in Adrenal Medulla, Cell Line, Tumor (PMID 30318960)
- the compound affects bile acid metabolic process, in Feces (PMID 36074177)
- [the compound affects bile acid metabolic process] which results in increased metabolism of Deoxycholic Acid, in Feces (PMID 36074177)
- [the compound affects bile acid metabolic process] which results in increased metabolism of Lithocholic Acid, in Feces (PMID 36074177)
- [the compound affects bile acid metabolic process] which results in increased metabolism of muricholic acid, in Feces (PMID 36074177)
- the compound results in increased creatine biosynthetic process, in Serum (PMID 30138604)
- Curcumin inhibits the reaction [the compound results in increased creatine biosynthetic process], in Serum (PMID 30138604)
- the compound affects creatinine metabolic process, in Serum (PMID 33882723)
- [the compound affects creatinine metabolic process] which results in increased abundance of Creatinine, in Serum (PMID 33882723)
- dapagliflozin inhibits the reaction [[the compound affects creatinine metabolic process] which results in increased abundance of Creatinine], in Serum (PMID 33882723)
- [taxifolin co-treated with dapagliflozin] inhibits the reaction [[the compound affects creatinine metabolic process] which results in increased abundance of Creatinine], in Serum (PMID 33882723)
- taxifolin inhibits the reaction [[the compound affects creatinine metabolic process] which results in increased abundance of Creatinine], in Serum (PMID 33882723)
- [colistinmethanesulfonic acid results in increased abundance of the compound] which results in increased detection of oxidative stress, in Kidney (PMID 33111558)
- [[colistinmethanesulfonic acid results in increased abundance of the compound] which results in increased detection of oxidative stress] which results in increased abundance of Malondialdehyde, in Kidney (PMID 33111558)
- the compound results in increased D-glutamyltransferase activity, in Urine (PMID 33882723)
- dapagliflozin inhibits the reaction [the compound results in increased D-glutamyltransferase activity], in Urine (PMID 33882723)
- [taxifolin co-treated with dapagliflozin] inhibits the reaction [the compound results in increased D-glutamyltransferase activity], in Urine (PMID 33882723)
- taxifolin inhibits the reaction [the compound results in increased D-glutamyltransferase activity], in Urine (PMID 33882723)
- the compound results in increased gamma-aminobutyric acid biosynthetic process, in Brain (PMID 30138604)
- Curcumin inhibits the reaction [the compound results in increased gamma-aminobutyric acid biosynthetic process], in Brain (PMID 30138604)
- the compound results in decreased glutathione biosynthetic process, in Kidney (PMID 30138604)
- the compound results in decreased glutathione biosynthetic process, in Brain (PMID 30138604)
- Curcumin inhibits the reaction [the compound results in decreased glutathione biosynthetic process], in Kidney (PMID 30138604)
- Curcumin inhibits the reaction [the compound results in decreased glutathione biosynthetic process], in Brain (PMID 30138604)
- chrysin inhibits the reaction [the compound results in increased glutathione metabolic process], in Testis (PMID 30273961)
- chrysin inhibits the reaction [[the compound results in increased glutathione metabolic process] which results in decreased abundance of Glutathione], in Testis (PMID 30273961)
- the compound results in increased glutathione metabolic process, in Testis (PMID 30273961)
- [the compound results in increased glutathione metabolic process] which results in decreased abundance of Glutathione, in Testis (PMID 30273961)
- the compound results in increased leukocyte migration involved in inflammatory response, in Kidney (PMID 33882723)
- dapagliflozin inhibits the reaction [the compound results in increased leukocyte migration involved in inflammatory response], in Kidney (PMID 33882723)
- taxifolin inhibits the reaction [the compound results in increased leukocyte migration involved in inflammatory response], in Kidney (PMID 33882723)
- taxifolin promotes the reaction [dapagliflozin inhibits the reaction [the compound results in increased leukocyte migration involved in inflammatory response]], in Kidney (PMID 33882723)
- the compound results in increased lipid catabolic process, in Kidney (PMID 30138604)
- the compound results in increased lipid catabolic process, in Brain (PMID 30138604)
- Curcumin inhibits the reaction [the compound results in increased lipid catabolic process], in Kidney (PMID 30138604)
- Curcumin inhibits the reaction [the compound results in increased lipid catabolic process], in Brain (PMID 30138604)
- chrysin inhibits the reaction [the compound results in increased lipid oxidation], in Testis (PMID 30273961)
- chrysin inhibits the reaction [[the compound results in increased lipid oxidation] which results in increased abundance of Malondialdehyde], in Testis (PMID 30273961)
- the compound results in increased lipid oxidation, in Testis (PMID 30273961)
- the compound results in increased lipid oxidation, in Kidney (PMID 33882723)
- [the compound results in increased lipid oxidation] which results in increased abundance of Malondialdehyde, in Testis (PMID 30273961)
- [the compound results in increased lipid oxidation] which results in increased abundance of Malondialdehyde, in Kidney (PMID 33882723)
- dapagliflozin inhibits the reaction [[the compound results in increased lipid oxidation] which results in increased abundance of Malondialdehyde], in Kidney (PMID 33882723)
- taxifolin inhibits the reaction [[the compound results in increased lipid oxidation] which results in increased abundance of Malondialdehyde], in Kidney (PMID 33882723)
- taxifolin promotes the reaction [dapagliflozin inhibits the reaction [[the compound results in increased lipid oxidation] which results in increased abundance of Malondialdehyde]], in Kidney (PMID 33882723)
- the compound results in increased necrotic cell death, in Kidney Tubules (PMID 33882723)
- dapagliflozin inhibits the reaction [the compound results in increased necrotic cell death], in Kidney Tubules (PMID 33882723)
- [taxifolin co-treated with dapagliflozin] inhibits the reaction [the compound results in increased necrotic cell death], in Kidney Tubules (PMID 33882723)
- taxifolin inhibits the reaction [the compound results in increased necrotic cell death], in Kidney Tubules (PMID 33882723)
- chrysin inhibits the reaction [the compound results in increased negative regulation of flagellated sperm motility], in Epididymis (PMID 30273961)
- the compound results in increased negative regulation of flagellated sperm motility, in Epididymis (PMID 30273961)
- chrysin inhibits the reaction [the compound results in increased negative regulation of glutathione peroxidase activity], in Testis (PMID 30273961)
- the compound results in increased negative regulation of glutathione peroxidase activity, in Testis (PMID 30273961)
- the compound results in increased negative regulation of mitochondrial membrane potential, in Adrenal Medulla, Cell Line, Tumor (PMID 30318960)
- NGF protein inhibits the reaction [the compound results in increased negative regulation of mitochondrial membrane potential], in Adrenal Medulla, Cell Line, Tumor (PMID 30318960)
- chrysin inhibits the reaction [the compound results in increased negative regulation of superoxide dismutase activity], in Testis (PMID 30273961)
- the compound results in increased negative regulation of superoxide dismutase activity, in Testis (PMID 30273961)
- the compound results in increased nitric oxide biosynthetic process, in Brain (PMID 30138604)
- the compound results in increased nitric oxide biosynthetic process, in Kidney (PMID 30138604)
- Curcumin inhibits the reaction [the compound results in increased nitric oxide biosynthetic process], in Brain (PMID 30138604)
- Curcumin inhibits the reaction [the compound results in increased nitric oxide biosynthetic process], in Kidney (PMID 30138604)
- chrysin inhibits the reaction [the compound results in increased positive regulation of cell death], in Spermatozoa (PMID 30273961)
- the compound results in increased positive regulation of cell death, in Spermatozoa (PMID 30273961)
- the compound promotes the reaction [Anisomycin results in increased reactive oxygen species biosynthetic process], in PC12 Cells (PMID 28842171)
- the compound results in increased reactive oxygen species biosynthetic process, in Schwann Cells, Cell Line, Transformed (PMID 28465020)
- the compound results in increased reactive oxygen species biosynthetic process, in PC12 Cells (PMID 28842171)
- pyrazolanthrone inhibits the reaction [the compound results in increased reactive oxygen species biosynthetic process], in PC12 Cells (PMID 28842171)
- rhodioloside inhibits the reaction [the compound results in increased reactive oxygen species biosynthetic process], in Schwann Cells, Cell Line, Transformed (PMID 28465020)
- TP53 protein affects the reaction [the compound promotes the reaction [Anisomycin results in increased reactive oxygen species biosynthetic process]], in PC12 Cells (PMID 28842171)
- 2-(4-morpholinyl)-8-phenyl-4H-1-benzopyran-4-one inhibits the reaction [rhodioloside inhibits the reaction [the compound results in increased release of cytochrome c from mitochondria]], in Schwann Cells, Cell Line, Transformed (PMID 28465020)
- the compound results in increased release of cytochrome c from mitochondria, in Schwann Cells, Cell Line, Transformed (PMID 28465020)
- rhodioloside inhibits the reaction [the compound results in increased release of cytochrome c from mitochondria], in Schwann Cells, Cell Line, Transformed (PMID 28465020)
- the compound results in decreased superoxide dismutase activity, in Schwann Cells, Cell Line, Transformed (PMID 28465020)
- rhodioloside inhibits the reaction [the compound results in decreased superoxide dismutase activity], in Schwann Cells, Cell Line, Transformed (PMID 28465020)
- the compound results in increased urate biosynthetic process, in Serum (PMID 30138604)
- Curcumin inhibits the reaction [the compound results in increased urate biosynthetic process], in Serum (PMID 30138604)
- the compound affects urate metabolic process, in Serum (PMID 30138604)
- Curcumin inhibits the reaction [the compound affects urate metabolic process], in Serum (PMID 30138604)
- the compound affects urea metabolic process, in Blood (PMID 33882723)
- [the compound affects urea metabolic process] which results in increased abundance of Urea, in Blood (PMID 33882723)
- dapagliflozin inhibits the reaction [[the compound affects urea metabolic process] which results in increased abundance of Urea], in Blood (PMID 33882723)
- [taxifolin co-treated with dapagliflozin] inhibits the reaction [[the compound affects urea metabolic process] which results in increased abundance of Urea], in Blood (PMID 33882723)
- taxifolin inhibits the reaction [[the compound affects urea metabolic process] which results in increased abundance of Urea], in Blood (PMID 33882723)

Compound: Colistin (MeSH D003091)
